Ortholog: serine/arginine-rich splicing factor 7
KEGG ortholog K12896
Symbol: SRSF7, SFRS7

Pathways
  Spliceosome (map03040)
  Amyotrophic lateral sclerosis (map05014)
  Herpes simplex virus 1 infection (map05168)

Functional classification
  KEGG Orthology (KO) > Brite Hierarchies > Protein families: genetic information processing > Spliceosome
  Spliceosome > Common components > Common spliceosomal components > SR proteins

Genes in model organisms
  Homo sapiens (human): SRSF7
  Mus musculus (house mouse): Srsf7
  Drosophila melanogaster (fruit fly): x16
  Caenorhabditis elegans (nematode): rsp-6
  Arabidopsis thaliana (thale cress): RSZ21, RSZ22a, RS2Z33, RS2Z32, RSZ22
  Rattus norvegicus (rat): Srsf7
  Danio rerio (zebrafish): srsf7a, srsf7b
  Oryza sativa japonica (Japanese rice): 4324080, Os-RSZ23, Os-RSZ21, 4332476, 4337644, 4337897, Os-RSZ21a

References
  Wang J et al. Tau exon 10, whose missplicing causes frontotemporal dementia, is regulated by an intricate interplay of cis elements and trans factors. J Neurochem 88:1078-90 (2004) doi:10.1046/j.1471-4159.2003.02232.x
  Cavaloc Y et al. Characterization and cloning of the human splicing factor 9G8: a novel 35 kDa factor of the serine/arginine protein family. EMBO J 13:2639-49 (1994) PMID:8013463
